Isopentenyl diphosphate biosynthesis via DXP pathway in Bradyrhizobium diazoefficiens (strain JCM 10833 / BCRC 13528 / IAM 13628 / NBRC 14792 / USDA 110)

Class: Isoprenoid biosynthesis

Sub-pathway: isopentenyl diphosphate from 1-deoxy-D-xylulose 5-phosphate
Step 1 of 6: 1-deoxy-D-xylulose 5-phosphate reductoisomerase, gene dxr (bll4855), UniProt Q89KP9, EC 1.1.1.267
  1-deoxy-D-xylulose 5-phosphate + NADPH + H(+) => 2-C-methyl-D-erythritol 4-phosphate + NADP(+) [RHEA:13717]
  Cofactors: Mg(2+), Mn(2+)
  Evidence for the pathway: by sequence model
Step 2 of 6: Bifunctional enzyme IspD/IspF, gene ispDF (bll4485), UniProt Q89LQ8, EC 2.7.7.60, 4.6.1.12
  2-C-methyl-D-erythritol 4-phosphate + CTP + H(+) = 4-CDP-2-C-methyl-D-erythritol + diphosphate [RHEA:13429]
  4-CDP-2-C-methyl-D-erythritol 2-phosphate = 2-C-methyl-D-erythritol 2,4-cyclic diphosphate + CMP [RHEA:23864]
  Cofactors: a divalent metal cation
  Evidence for the pathway: by sequence model
Step 3 of 6: 4-diphosphocytidyl-2-C-methyl-D-erythritol kinase, gene ispE (blr2526), UniProt Q89S79, EC 2.7.1.148
  4-CDP-2-C-methyl-D-erythritol + ATP = 4-CDP-2-C-methyl-D-erythritol 2-phosphate + ADP + H(+) [RHEA:18437]
  Evidence for the pathway: by sequence model
Step 4 of 6: Bifunctional enzyme IspD/IspF, gene ispDF (bll4485), UniProt Q89LQ8, EC 2.7.7.60, 4.6.1.12
  2-C-methyl-D-erythritol 4-phosphate + CTP + H(+) = 4-CDP-2-C-methyl-D-erythritol + diphosphate [RHEA:13429]
  4-CDP-2-C-methyl-D-erythritol 2-phosphate = 2-C-methyl-D-erythritol 2,4-cyclic diphosphate + CMP [RHEA:23864]
  Cofactors: a divalent metal cation
  Evidence for the pathway: by sequence model
Step 5 of 6: 4-hydroxy-3-methylbut-2-en-1-yl diphosphate synthase (flavodoxin), gene ispG (blr0936), UniProt Q89VV9, EC 1.17.7.3
  (2E)-4-hydroxy-3-methylbut-2-enyl diphosphate + oxidized [flavodoxin] + H2O + 2 H(+) = 2-C-methyl-D-erythritol 2,4-cyclic diphosphate + reduced [flavodoxin] [RHEA:43604]
  Cofactors: [4Fe-4S] cluster
  Function: Converts 2C-methyl-D-erythritol 2,4-cyclodiphosphate (ME-2,4cPP) into 1-hydroxy-2-methyl-2-(E)-butenyl 4-diphosphate.
  Evidence for the pathway: by sequence model
Step 6 of 6: 4-hydroxy-3-methylbut-2-enyl diphosphate reductase 1, gene ispH1 (blr1314), UniProt Q89UU5, EC 1.17.7.4
  isopentenyl diphosphate + 2 oxidized [2Fe-2S]-[ferredoxin] + H2O = (2E)-4-hydroxy-3-methylbut-2-enyl diphosphate + 2 reduced [2Fe-2S]-[ferredoxin] + 2 H(+) [RHEA:24488]
  dimethylallyl diphosphate + 2 oxidized [2Fe-2S]-[ferredoxin] + H2O = (2E)-4-hydroxy-3-methylbut-2-enyl diphosphate + 2 reduced [2Fe-2S]-[ferredoxin] + 2 H(+) [RHEA:24825]
  Cofactors: [4Fe-4S] cluster
  Function: Catalyzes the conversion of 1-hydroxy-2-methyl-2-(E)-butenyl 4-diphosphate (HMBPP) into a mixture of isopentenyl diphosphate (IPP) and dimethylallyl diphosphate (DMAPP). Acts in the terminal step of the DOXP/MEP pathway for isoprenoid precursor biosynthesis.
  Evidence for the pathway: by sequence model
Step 6 of 6: 4-hydroxy-3-methylbut-2-enyl diphosphate reductase 2, gene ispH2 (bll3007), UniProt Q89QW7, EC 1.17.7.4
  isopentenyl diphosphate + 2 oxidized [2Fe-2S]-[ferredoxin] + H2O = (2E)-4-hydroxy-3-methylbut-2-enyl diphosphate + 2 reduced [2Fe-2S]-[ferredoxin] + 2 H(+) [RHEA:24488]
  dimethylallyl diphosphate + 2 oxidized [2Fe-2S]-[ferredoxin] + H2O = (2E)-4-hydroxy-3-methylbut-2-enyl diphosphate + 2 reduced [2Fe-2S]-[ferredoxin] + 2 H(+) [RHEA:24825]
  Cofactors: [4Fe-4S] cluster
  Function: Catalyzes the conversion of 1-hydroxy-2-methyl-2-(E)-butenyl 4-diphosphate (HMBPP) into a mixture of isopentenyl diphosphate (IPP) and dimethylallyl diphosphate (DMAPP). Acts in the terminal step of the DOXP/MEP pathway for isoprenoid precursor biosynthesis.
  Evidence for the pathway: by sequence model
